Organism: Homo sapiens
Source: UniProt location, location

Members (19):
- CYP46A1, DGKI, DTNB, FXR1, FXR2, GIT1, GRK2, GRK3, METTL5, MKLN1, NCDN, OPHN1, PDLIM5, RAB3A, SCRIB, SLC4A10, SLC6A17, SMCR8, SRCIN1

Category: Postsynapse